Pathway figure: Promoting Apoptosis, a Promising Way to Treat Breast Cancer With Natural Products: A Comprehensive Review
Paper: Promoting Apoptosis, a Promising Way to Treat Breast Cancer With Natural Products: A Comprehensive Review. Lie Yuan, et al. Front Pharmacol. 2021;12:801662. PMC8836889, F3
Text mining of the figure suggests these Homo sapiens genes: MTOR, BCL2, GSK3B
Text mining of the figure suggests these Mus musculus genes: Mtor, Bcl2, Gsk3b

Caption: Natural products induced apoptosis through PI3K/AKT pathway. (1) cepharanthine, (2) piperlongumine, (3) fangchinoline, (4) lycopene, (5) genistein, (6) ramentaceone, (7) baicalein, (8) 18β-glycyrrhetinic acid, (9) tetramethylpyrazine, (10) cucurbitacin e, (11) ramentaceone, (12) baicalein, (13) daucosterol linoleate, (14) kaempferol, (15) flavopereirine.
